Compound: Gossypetin
KEGG compound C04109
Also called: 3,3',4',5,7,8-Hexahydroxyflavone

[Properties]
- Formula: C15H10O8
- Exact mass: 318.0376
- Mol weight: 318.23

[Reactions]
- S-Adenosyl-L-methionine + Gossypetin <=> S-Adenosyl-L-homocysteine + Corniculatusin (R04398, EC 2.1.1.88)

[Classification]
- Lipids > PK  Polyketides > PK12 Flavonoids > PK1211 Flavones and Flavonols
- Phytochemical compounds > Flavonoids > Flavonoids > Flavonols

[Cross-references]
- CAS: 489-35-0
- PubChem: 6799
- LIPIDMAPS: LMPK12113231
- KNApSAcK: C00004721 C00030423
- NIKKAJI: J94.551J
